Ozone (part 23 of 32)
Mus musculus, Comparative Toxicogenomics Database, MeSH D010126

- [Air Pollutants results in increased abundance of [Ozone co-treated with Soot]] which results in increased expression of POLE3 mRNA (PMID 34911549)
- [Air Pollutants results in increased abundance of [Ozone co-treated with Soot]] which results in increased expression of POLH mRNA (PMID 34911549)
- [Air Pollutants results in increased abundance of Ozone] which results in increased expression of POLH mRNA (PMID 34911549)
- [Air Pollutants results in increased abundance of [Ozone co-treated with Soot]] which results in increased expression of POLQ mRNA (PMID 34911549)
- [Air Pollutants results in increased abundance of Ozone] which results in increased expression of POLQ mRNA (PMID 34911549)
- [Air Pollutants results in increased abundance of [Ozone co-treated with Soot]] which results in increased expression of POLR1E mRNA (PMID 34911549)
- [Air Pollutants results in increased abundance of Ozone] which results in increased expression of POLR1E mRNA (PMID 34911549)
- [Air Pollutants results in increased abundance of [Ozone co-treated with Soot]] which results in increased expression of POLR1G mRNA (PMID 34911549)
- [Air Pollutants results in increased abundance of [Ozone co-treated with Soot]] which results in increased expression of POLR2L mRNA (PMID 34911549)
- [Air Pollutants results in increased abundance of [Ozone co-treated with Soot]] which results in decreased expression of PON1 mRNA (PMID 34911549)
- [Air Pollutants results in increased abundance of Ozone] which results in decreased expression of PON1 mRNA (PMID 27106289, 34911549)
- [Air Pollutants results in increased abundance of [Ozone co-treated with Soot]] which results in decreased expression of POPDC2 mRNA (PMID 34911549)
- [Air Pollutants results in increased abundance of Ozone] which results in decreased expression of POPDC2 mRNA (PMID 34911549)
- [Air Pollutants results in increased abundance of [Ozone co-treated with Soot]] which results in increased expression of PORCN mRNA (PMID 34911549)
- [Air Pollutants results in increased abundance of [Ozone co-treated with Soot]] which results in decreased expression of POSTN mRNA (PMID 34911549)
- [Air Pollutants results in increased abundance of Ozone] which results in decreased expression of POSTN mRNA (PMID 27106289, 34911549)
- [Air Pollutants results in increased abundance of [Ozone co-treated with Soot]] which results in decreased expression of POU2AF1 mRNA (PMID 34911549)
- [Air Pollutants results in increased abundance of [Ozone co-treated with Soot]] which results in decreased expression of POU2F2 mRNA (PMID 34911549)
- [Air Pollutants results in increased abundance of Ozone] which results in decreased expression of POU5F2 mRNA (PMID 27106289)
- [Air Pollutants results in increased abundance of [Ozone co-treated with Soot]] which results in decreased expression of POU6F1 mRNA (PMID 34911549)
- [Air Pollutants results in increased abundance of [Ozone co-treated with Soot]] which results in increased expression of PPA1 mRNA (PMID 34911549)
- [Air Pollutants results in increased abundance of Ozone] which results in increased expression of PPA1 mRNA (PMID 34911549)
- [Air Pollutants results in increased abundance of [Ozone co-treated with Soot]] which results in increased expression of PPA2 mRNA (PMID 34911549)
- [Air Pollutants results in increased abundance of [Ozone co-treated with Soot]] which results in decreased expression of PPARA mRNA (PMID 34911549)
- [Air Pollutants results in increased abundance of [Ozone co-treated with Soot]] which results in decreased expression of PPBP mRNA (PMID 34911549)
- [Air Pollutants results in increased abundance of Ozone] which results in decreased expression of PPBP mRNA (PMID 34911549)
- [Air Pollutants results in increased abundance of [Ozone co-treated with Soot]] which results in decreased expression of PPFIA4 mRNA (PMID 34911549)
- [Air Pollutants results in increased abundance of Ozone] which results in decreased expression of PPFIA4 mRNA (PMID 34911549)
- [Air Pollutants results in increased abundance of [Ozone co-treated with Soot]] which results in increased expression of PPIA mRNA (PMID 34911549)
- [Air Pollutants results in increased abundance of [Ozone co-treated with Soot]] which results in increased expression of PPIC mRNA (PMID 34911549)
- [Air Pollutants results in increased abundance of Ozone] which results in increased expression of PPIC mRNA (PMID 34911549)
- [Air Pollutants results in increased abundance of [Ozone co-treated with Soot]] which results in increased expression of PPIH mRNA (PMID 34911549)
- [Air Pollutants results in increased abundance of Ozone] which results in increased expression of PPL mRNA (PMID 34911549)
- [Air Pollutants results in increased abundance of [Ozone co-treated with Soot]] which results in decreased expression of PPM1A mRNA (PMID 34911549)
- [Air Pollutants results in increased abundance of [Ozone co-treated with Soot]] which results in decreased expression of PPM1F mRNA (PMID 34911549)
- [Air Pollutants results in increased abundance of [Ozone co-treated with Soot]] which results in increased expression of PPP1CCB mRNA (PMID 34911549)
- [Air Pollutants results in increased abundance of Ozone] which results in increased expression of PPP1CCB mRNA (PMID 34911549)
- [Air Pollutants results in increased abundance of [Ozone co-treated with Soot]] which results in decreased expression of PPP1R12C mRNA (PMID 34911549)
- [Air Pollutants results in increased abundance of [Ozone co-treated with Soot]] which results in decreased expression of PPP1R13B mRNA (PMID 34911549)
- [Air Pollutants results in increased abundance of Ozone] which results in decreased expression of PPP1R13B mRNA (PMID 34911549)
- [Air Pollutants results in increased abundance of Ozone] which results in increased expression of PPP1R13L mRNA (PMID 34911549)
- [Air Pollutants results in increased abundance of [Ozone co-treated with Soot]] which results in decreased expression of PPP1R14A mRNA (PMID 34911549)
- [Air Pollutants results in increased abundance of Ozone] which results in decreased expression of PPP1R14A mRNA (PMID 34911549)
- [Air Pollutants results in increased abundance of [Ozone co-treated with Soot]] which results in increased expression of PPP1R14B mRNA (PMID 34911549)
- [Air Pollutants results in increased abundance of [Ozone co-treated with Soot]] which results in decreased expression of PPP1R14C mRNA (PMID 34911549)
- [Air Pollutants results in increased abundance of [Ozone co-treated with Soot]] which results in increased expression of PPP1R14D mRNA (PMID 34911549)
- [Air Pollutants results in increased abundance of Ozone] which results in increased expression of PPP1R14D mRNA (PMID 34911549)
- [Air Pollutants results in increased abundance of [Ozone co-treated with Soot]] which results in decreased expression of PPP1R15A mRNA (PMID 34911549)
- [Air Pollutants results in increased abundance of Ozone] which results in decreased expression of PPP1R15A mRNA (PMID 34911549)
- [Air Pollutants results in increased abundance of [Ozone co-treated with Soot]] which results in decreased expression of PPP1R16B mRNA (PMID 34911549)
- [Air Pollutants results in increased abundance of Ozone] which results in decreased expression of PPP1R16B mRNA (PMID 34911549)
- [Air Pollutants results in increased abundance of [Ozone co-treated with Soot]] which results in increased expression of PPP1R36 mRNA (PMID 34911549)
- [Air Pollutants results in increased abundance of [Ozone co-treated with Soot]] which results in increased expression of PPP1R42 mRNA (PMID 34911549)
- [Air Pollutants results in increased abundance of Ozone] which results in decreased expression of PPP2R2C mRNA (PMID 34911549)
- [Air Pollutants results in increased abundance of Ozone] which results in decreased expression of PPP6R3 mRNA (PMID 27106289)
- [Air Pollutants results in increased abundance of [Ozone co-treated with Soot]] which results in increased expression of PPRC1 mRNA (PMID 34911549)
- [Air Pollutants results in increased abundance of [Ozone co-treated with Soot]] which results in decreased expression of PPT1 mRNA (PMID 34911549)
- [Air Pollutants results in increased abundance of [Ozone co-treated with Soot]] which results in increased expression of PRAMEL3E mRNA (PMID 34911549)
- [Air Pollutants results in increased abundance of [Ozone co-treated with Soot]] which results in increased expression of PRC1 mRNA (PMID 34911549)
- [Air Pollutants results in increased abundance of Ozone] which results in increased expression of PRC1 mRNA (PMID 34911549)
- TTPA protein affects the reaction [Ozone results in increased expression of PRC1 mRNA] (PMID 19555225)
- [Air Pollutants results in increased abundance of [Ozone co-treated with Soot]] which results in decreased expression of PRDM1 mRNA (PMID 34911549)
- [Air Pollutants results in increased abundance of Ozone] which results in decreased expression of PRDM1 mRNA (PMID 34911549)
- [Air Pollutants results in increased abundance of [Ozone co-treated with Soot]] which results in decreased expression of PRDM11 mRNA (PMID 34911549)
- [Air Pollutants results in increased abundance of [Ozone co-treated with Soot]] which results in decreased expression of PRDM2 mRNA (PMID 34911549)
- [Air Pollutants results in increased abundance of [Ozone co-treated with Soot]] which results in decreased expression of PRDM6 mRNA (PMID 34911549)
- [Air Pollutants results in increased abundance of Ozone] which results in decreased expression of PRDM6 mRNA (PMID 34911549)
- [Air Pollutants results in increased abundance of Ozone] which results in decreased expression of PRDX1 protein (PMID 23019345)
- [Air Pollutants results in increased abundance of [Ozone co-treated with Soot]] which results in increased expression of PRDX4 mRNA (PMID 34911549)
- [Air Pollutants results in increased abundance of Ozone] which results in increased expression of PRDX4 mRNA (PMID 34911549)
- [Air Pollutants results in increased abundance of [Ozone co-treated with Soot]] which results in increased expression of PRDX6 mRNA (PMID 34911549)
- [Air Pollutants results in increased abundance of Ozone] which results in increased expression of PRDX6 mRNA (PMID 34911549)
- [Air Pollutants results in increased abundance of [Ozone co-treated with Soot]] which results in decreased expression of PRELP mRNA (PMID 34911549)
- [Air Pollutants results in increased abundance of Ozone] which results in increased expression of PREP mRNA (PMID 34911549)
- [Air Pollutants results in increased abundance of [Ozone co-treated with Soot]] which results in decreased expression of PREX1 mRNA (PMID 34911549)
- [Air Pollutants results in increased abundance of [Ozone co-treated with Soot]] which results in decreased expression of PREX2 mRNA (PMID 34911549)
- [Air Pollutants results in increased abundance of Ozone] which results in decreased expression of PRG2 mRNA (PMID 27106289)
- [Air Pollutants results in increased abundance of [Ozone co-treated with Soot]] which results in decreased expression of PRICKLE1 mRNA (PMID 34911549)
- [Air Pollutants results in increased abundance of Ozone] which results in decreased expression of PRICKLE1 mRNA (PMID 27106289, 34911549)
- [Air Pollutants results in increased abundance of [Ozone co-treated with Soot]] which results in decreased expression of PRICKLE2 mRNA (PMID 34911549)
- [Air Pollutants results in increased abundance of [Ozone co-treated with Soot]] which results in increased expression of PRIM1 mRNA (PMID 34911549)
- [Air Pollutants results in increased abundance of Ozone] which results in increased expression of PRIM1 mRNA (PMID 34911549)
- [Air Pollutants results in increased abundance of [Ozone co-treated with Soot]] which results in increased expression of PRIM2 mRNA (PMID 34911549)
- [Air Pollutants results in increased abundance of Ozone] which results in increased expression of PRIM2 mRNA (PMID 34911549)
- [Air Pollutants results in increased abundance of [Ozone co-treated with Soot]] which results in increased expression of PRKAA1 mRNA (PMID 34911549)
- [Air Pollutants results in increased abundance of Ozone] which results in increased expression of PRKAA1 mRNA (PMID 34911549)
- [Air Pollutants results in increased abundance of Ozone] which results in decreased expression of PRKAB2 mRNA (PMID 34911549)
- [Air Pollutants results in increased abundance of [Ozone co-treated with Soot]] which results in decreased expression of PRKAR2B mRNA (PMID 34911549)
- [Air Pollutants results in increased abundance of Ozone] which results in decreased expression of PRKAR2B mRNA (PMID 34911549)
- [Air Pollutants results in increased abundance of [Ozone co-treated with Soot]] which results in decreased expression of PRKCB mRNA (PMID 34911549)
- [Air Pollutants results in increased abundance of [Ozone co-treated with Soot]] which results in decreased expression of PRKCE mRNA (PMID 34911549)
- [Air Pollutants results in increased abundance of Ozone] which results in decreased expression of PRKCE mRNA (PMID 34911549)
- [Air Pollutants results in increased abundance of [Ozone co-treated with Soot]] which results in decreased expression of PRKCH mRNA (PMID 34911549)
- [Air Pollutants results in increased abundance of [Ozone co-treated with Soot]] which results in decreased expression of PRKCQ mRNA (PMID 34911549)
- [Air Pollutants results in increased abundance of Ozone] which results in decreased expression of PRKCQ mRNA (PMID 34911549)
- [Air Pollutants results in increased abundance of [Ozone co-treated with Soot]] which results in decreased expression of PRKD1 mRNA (PMID 34911549)
- [Air Pollutants results in increased abundance of [Ozone co-treated with Soot]] which results in decreased expression of PRKD2 mRNA (PMID 34911549)
- [Air Pollutants results in increased abundance of [Ozone co-treated with Soot]] which results in decreased expression of PRKG1 mRNA (PMID 34911549)
- [Air Pollutants results in increased abundance of Ozone] which results in decreased expression of PRKG1 mRNA (PMID 34911549)
- 3-(4-t-butylphenyl)-N-(2,3-dihydrobenzo(b)(1,4)dioxin-6-yl)acrylamide inhibits the reaction [Ozone results in increased expression of PRKN protein] (PMID 35928613)
- A 967079 inhibits the reaction [Ozone results in increased expression of PRKN protein] (PMID 35928613)
- [Air Pollutants results in increased abundance of Ozone] which results in decreased expression of PRL3A1 mRNA (PMID 27106289)
- [Air Pollutants results in increased abundance of [Ozone co-treated with Soot]] which results in increased expression of PRMT7 mRNA (PMID 34911549)
- [Air Pollutants results in increased abundance of Ozone] which results in increased expression of PRMT7 mRNA (PMID 34911549)
- [Air Pollutants results in increased abundance of [Ozone co-treated with Soot]] which results in decreased expression of PRMT8 mRNA (PMID 34911549)
- [Air Pollutants results in increased abundance of [Ozone co-treated with Soot]] which results in increased expression of PRMT9 mRNA (PMID 34911549)
- [Air Pollutants results in increased abundance of Ozone] which results in decreased expression of PRMT9 mRNA (PMID 27106289)
- [Air Pollutants results in increased abundance of Ozone] which results in increased expression of PRMT9 mRNA (PMID 34911549)
- [Air Pollutants results in increased abundance of Ozone] which results in decreased expression of PRND mRNA (PMID 34911549)
- [Air Pollutants results in increased abundance of [Ozone co-treated with Soot]] which results in decreased expression of PROCA1 mRNA (PMID 34911549)
- [Air Pollutants results in increased abundance of Ozone] which results in decreased expression of PROCA1 mRNA (PMID 34911549)
- [Air Pollutants results in increased abundance of Ozone] which results in decreased expression of PRODH mRNA (PMID 34911549)
- [Air Pollutants results in increased abundance of [Ozone co-treated with Soot]] which results in increased expression of PRORP mRNA (PMID 34911549)
- [Air Pollutants results in increased abundance of Ozone] which results in increased expression of PRORSD1 mRNA (PMID 27106289)
- [Air Pollutants results in increased abundance of [Ozone co-treated with Soot]] which results in increased expression of PROZ mRNA (PMID 34911549)
- [Air Pollutants results in increased abundance of Ozone] which results in increased expression of PROZ mRNA (PMID 34911549)
- [Air Pollutants results in increased abundance of [Ozone co-treated with Soot]] which results in decreased expression of PRPF39 mRNA (PMID 34911549)
- [Air Pollutants results in increased abundance of [Ozone co-treated with Soot]] which results in increased expression of PRR11 mRNA (PMID 34911549)
- [Air Pollutants results in increased abundance of Ozone] which results in increased expression of PRR11 mRNA (PMID 34911549)
- [Air Pollutants results in increased abundance of Ozone] which results in decreased expression of PRR3 mRNA (PMID 27106289)
- [Air Pollutants results in increased abundance of [Ozone co-treated with Soot]] which results in decreased expression of PRR5 mRNA (PMID 34911549)
- [Air Pollutants results in increased abundance of [Ozone co-treated with Soot]] which results in decreased expression of PRR5L mRNA (PMID 34911549)
- [Air Pollutants results in increased abundance of [Ozone co-treated with Soot]] which results in decreased expression of PRRG1 mRNA (PMID 34911549)
- [Air Pollutants results in increased abundance of Ozone] which results in decreased expression of PRRG1 mRNA (PMID 27106289)
- [Air Pollutants results in increased abundance of Ozone] which results in increased expression of PRRG4 mRNA (PMID 34911549)
- [Air Pollutants results in increased abundance of [Ozone co-treated with Soot]] which affects the expression of PRRT4 mRNA (PMID 34911549)
- [Air Pollutants results in increased abundance of Ozone] which results in decreased expression of PRRT4 mRNA (PMID 34911549)
- [Air Pollutants results in increased abundance of [Ozone co-treated with Soot]] which results in decreased expression of PRSS12 mRNA (PMID 34911549)
- [Air Pollutants results in increased abundance of [Ozone co-treated with Soot]] which results in increased expression of PRSS22 mRNA (PMID 34911549)
- [Air Pollutants results in increased abundance of Ozone] which results in increased expression of PRSS22 mRNA (PMID 34911549)
- [Air Pollutants results in increased abundance of [Ozone co-treated with Soot]] which results in decreased expression of PRSS23 mRNA (PMID 34911549)
- [Air Pollutants results in increased abundance of Ozone] which results in decreased expression of PRSS23 mRNA (PMID 27106289)
- [Air Pollutants results in increased abundance of [Ozone co-treated with Soot]] which results in increased expression of PRUNE2 mRNA (PMID 34911549)
- [Air Pollutants results in increased abundance of Ozone] which results in increased expression of PRUNE2 mRNA (PMID 34911549)
- [Air Pollutants results in increased abundance of [Ozone co-treated with Soot]] which results in decreased expression of PRX mRNA (PMID 34911549)
- [Air Pollutants results in increased abundance of [Ozone co-treated with Soot]] which results in increased expression of PSAPL1 mRNA (PMID 34911549)
- [Air Pollutants results in increased abundance of [Ozone co-treated with Soot]] which results in increased expression of PSAT1 mRNA (PMID 34911549)
- [Air Pollutants results in increased abundance of Ozone] which results in increased expression of PSAT1 mRNA (PMID 34911549)
- pyrazolanthrone inhibits the reaction [Ozone results in increased expression of PSAT1 mRNA] (PMID 17460151)
- [Air Pollutants results in increased abundance of [Ozone co-treated with Soot]] which results in increased expression of PSCA mRNA (PMID 34911549)
- [Air Pollutants results in increased abundance of Ozone] which results in increased expression of PSCA mRNA (PMID 34911549)
- PSEN1 results in increased susceptibility to Ozone (PMID 26116027)
- [Air Pollutants results in increased abundance of [Ozone co-treated with Soot]] which results in decreased expression of PSG16 mRNA (PMID 34911549)
- [Air Pollutants results in increased abundance of Ozone] which results in decreased expression of PSG16 mRNA (PMID 34911549)
- [Air Pollutants results in increased abundance of Ozone] which results in increased expression of PSG23 mRNA (PMID 27106289)
- [Air Pollutants results in increased abundance of [Ozone co-treated with Soot]] which results in increased expression of PSIP1 mRNA (PMID 34911549)
- [Air Pollutants results in increased abundance of Ozone] which results in decreased expression of PSMA7 mRNA (PMID 27106289)
- [Air Pollutants results in increased abundance of [Ozone co-treated with Soot]] which results in increased expression of PSMB6 mRNA (PMID 34911549)
- [Air Pollutants results in increased abundance of [Ozone co-treated with Soot]] which results in decreased expression of PSMB8 mRNA (PMID 34911549)
- [Air Pollutants results in increased abundance of [Ozone co-treated with Soot]] which results in increased expression of PSMC3IP mRNA (PMID 34911549)
- [Air Pollutants results in increased abundance of Ozone] which results in increased expression of PSMD14 mRNA (PMID 34911549)
- [Air Pollutants results in increased abundance of [Ozone co-treated with Soot]] which results in increased expression of PSMD8 mRNA (PMID 34911549)
- [Air Pollutants results in increased abundance of [Ozone co-treated with Soot]] which results in increased expression of PSMG1 mRNA (PMID 34911549)
- [Air Pollutants results in increased abundance of [Ozone co-treated with Soot]] which results in increased expression of PSMG2 mRNA (PMID 34911549)
- [Air Pollutants results in increased abundance of [Ozone co-treated with Soot]] which results in increased expression of PSMG3 mRNA (PMID 34911549)
- [Air Pollutants results in increased abundance of Ozone] which results in decreased expression of PSPN mRNA (PMID 27106289)
- [Air Pollutants results in increased abundance of [Ozone co-treated with Soot]] which results in increased expression of PSRC1 mRNA (PMID 34911549)
- [Air Pollutants results in increased abundance of Ozone] which results in increased expression of PSRC1 mRNA (PMID 34911549)
- [Air Pollutants results in increased abundance of [Ozone co-treated with Soot]] which results in increased expression of PSTPIP2 mRNA (PMID 34911549)
- [Air Pollutants results in increased abundance of [Ozone co-treated with Soot]] which results in decreased expression of PTAFR mRNA (PMID 34911549)
- [Air Pollutants results in increased abundance of [Ozone co-treated with Soot]] which results in increased expression of PTCHD3 mRNA (PMID 34911549)
- [Air Pollutants results in increased abundance of Ozone] which results in increased expression of PTCHD3 mRNA (PMID 34911549)
- [Air Pollutants results in increased abundance of Ozone] which results in decreased expression of PTCRA mRNA (PMID 27106289)
- [Air Pollutants results in increased abundance of [Ozone co-treated with Soot]] which results in decreased expression of PTGER3 mRNA (PMID 34911549)
- [Air Pollutants results in increased abundance of Ozone] which results in increased expression of PTGER4 mRNA (PMID 34911549)
- [Air Pollutants results in increased abundance of [Ozone co-treated with Soot]] which results in increased expression of PTGES mRNA (PMID 34911549)
- [Air Pollutants results in increased abundance of Ozone] which results in increased expression of PTGES mRNA (PMID 27106289, 34911549)
- [Air Pollutants results in increased abundance of [Ozone co-treated with Soot]] which results in decreased expression of PTGFR mRNA (PMID 34911549)
- [Air Pollutants results in increased abundance of Ozone] which results in decreased expression of PTGFR mRNA (PMID 34911549)
- [Air Pollutants results in increased abundance of [Ozone co-treated with Soot]] which results in decreased expression of PTGIS mRNA (PMID 34911549)
- [Air Pollutants results in increased abundance of Ozone] which results in decreased expression of PTGIS mRNA (PMID 34911549)
- [Air Pollutants results in increased abundance of [Ozone co-treated with Soot]] which results in increased expression of PTGR1 mRNA (PMID 34911549)
- [Air Pollutants results in increased abundance of Ozone] which results in increased expression of PTGR1 mRNA (PMID 34911549)
- [Air Pollutants results in increased abundance of [Ozone co-treated with Soot]] which results in increased expression of PTGS1 mRNA (PMID 34911549)
- [Air Pollutants results in increased abundance of Ozone] which results in increased expression of PTGS1 mRNA (PMID 34911549)
- indole-5-carboxamide inhibits the reaction [Ozone results in increased expression of PTGS2 mRNA] (PMID 18926814)
- TTPA protein affects the reaction [Ozone results in increased expression of PTGS2 mRNA] (PMID 19555225)
- [Air Pollutants results in increased abundance of [Ozone co-treated with Soot]] which results in decreased expression of PTP4A3 mRNA (PMID 34911549)
- [Air Pollutants results in increased abundance of [Ozone co-treated with Soot]] which results in decreased expression of PTPN22 mRNA (PMID 34911549)
- [Air Pollutants results in increased abundance of Ozone] which results in decreased expression of PTPN22 mRNA (PMID 34911549)
- [Air Pollutants results in increased abundance of [Ozone co-treated with Soot]] which results in decreased expression of PTPRB mRNA (PMID 34911549)
- [Air Pollutants results in increased abundance of Ozone] which results in decreased expression of PTPRB mRNA (PMID 27106289, 34911549)
- [Air Pollutants results in increased abundance of [Ozone co-treated with Soot]] which results in decreased expression of PTPRC mRNA (PMID 34911549)
- [Air Pollutants results in increased abundance of [Ozone co-treated with Soot]] which results in decreased expression of PTPRCAP mRNA (PMID 34911549)
- [Air Pollutants results in increased abundance of [Ozone co-treated with Soot]] which results in decreased expression of PTPRD mRNA (PMID 34911549)
- [Air Pollutants results in increased abundance of Ozone] which results in decreased expression of PTPRD mRNA (PMID 27106289)
- [Air Pollutants results in increased abundance of Ozone] which results in increased expression of PTPRF mRNA (PMID 34911549)
- [Air Pollutants results in increased abundance of [Ozone co-treated with Soot]] which results in decreased expression of PTPRK mRNA (PMID 34911549)
- [Air Pollutants results in increased abundance of Ozone] which results in decreased expression of PTPRR mRNA (PMID 27106289)
- [Air Pollutants results in increased abundance of [Ozone co-treated with Soot]] which results in decreased expression of PTPRS mRNA (PMID 34911549)
- [Air Pollutants results in increased abundance of Ozone] which results in decreased expression of PTPRS mRNA (PMID 27106289)
- [Air Pollutants results in increased abundance of [Ozone co-treated with Soot]] which results in increased expression of PTRH1 mRNA (PMID 34911549)
- [Air Pollutants results in increased abundance of [Ozone co-treated with Soot]] which results in increased expression of PTRH2 mRNA (PMID 34911549)
- [Air Pollutants results in increased abundance of Ozone] which results in decreased expression of PTTG1 mRNA (PMID 34911549)
- [Air Pollutants results in increased abundance of [Ozone co-treated with Soot]] which results in increased expression of PUS7 mRNA (PMID 34911549)
- [Air Pollutants results in increased abundance of Ozone] which results in increased expression of PWP1 mRNA (PMID 34911549)
- [Air Pollutants results in increased abundance of [Ozone co-treated with Soot]] which results in decreased expression of PXDC1 mRNA (PMID 34911549)
- [Air Pollutants results in increased abundance of Ozone] which results in decreased expression of PXDC1 mRNA (PMID 34911549)
- [Air Pollutants results in increased abundance of Ozone] which results in decreased expression of PXN mRNA (PMID 27106289)
- [Air Pollutants results in increased abundance of Ozone] which results in decreased expression of PYCARD mRNA (PMID 34911549)
- [Air Pollutants results in increased abundance of [Ozone co-treated with Soot]] which results in increased expression of PYGL mRNA (PMID 34911549)
- [Air Pollutants results in increased abundance of Ozone] which results in increased expression of PYGL mRNA (PMID 34911549)
- [Air Pollutants results in increased abundance of [Ozone co-treated with Soot]] which results in decreased expression of PYGO1 mRNA (PMID 34911549)
- [Air Pollutants results in increased abundance of Ozone] which results in decreased expression of QSER1 mRNA (PMID 34911549)
- [Air Pollutants results in increased abundance of [Ozone co-treated with Soot]] which results in increased expression of QSOX1 mRNA (PMID 34911549)
- [Air Pollutants results in increased abundance of [Ozone co-treated with Soot]] which results in increased expression of R3HDML mRNA (PMID 34911549)
- [Air Pollutants results in increased abundance of Ozone] which results in increased expression of R3HDML mRNA (PMID 34911549)
- [Air Pollutants results in increased abundance of [Ozone co-treated with Soot]] which results in decreased expression of RAB11FIP4 mRNA (PMID 34911549)
- [Air Pollutants results in increased abundance of [Ozone co-treated with Soot]] which results in increased expression of RAB13 mRNA (PMID 34911549)
- [Air Pollutants results in increased abundance of [Ozone co-treated with Soot]] which results in increased expression of RAB15 mRNA (PMID 34911549)
- [Air Pollutants results in increased abundance of [Ozone co-treated with Soot]] which results in increased expression of RAB20 mRNA (PMID 34911549)
- [Air Pollutants results in increased abundance of [Ozone co-treated with Soot]] which results in increased expression of RAB25 mRNA (PMID 34911549)
- [Air Pollutants results in increased abundance of Ozone] which results in increased expression of RAB25 mRNA (PMID 34911549)
- [Air Pollutants results in increased abundance of [Ozone co-treated with Soot]] which results in decreased expression of RAB2B mRNA (PMID 34911549)
